D-glycero-D-manno-heptose 7-phosphate biosynthesis in Escherichia coli O9:H4 (strain HS)

Class: Carbohydrate biosynthesis

Sub-pathway: D-glycero-alpha-D-manno-heptose 7-phosphate and D-glycero-beta-D-manno-heptose 7-phosphate from sedoheptulose 7-phosphate
Step 1 of 1: Phosphoheptose isomerase, gene gmhA (EcHS_A0250), UniProt A7ZWI6, EC 5.3.1.28
  2 D-sedoheptulose 7-phosphate = D-glycero-alpha-D-manno-heptose 7-phosphate + D-glycero-beta-D-manno-heptose 7-phosphate [RHEA:27489]
  Cofactors: Zn(2+)
  Location: Cytoplasm
  Evidence for the pathway: by sequence model
